peroxisomal membrane protein LPX1
KEGG ortholog K28996
Symbol: LPX1
EC: 3.1.1.-

Pathways:
- Peroxisome - yeast (map04149)

Functional classification:
- KEGG Orthology (KO) > Brite Hierarchies > Protein families: metabolism > Peptidases and inhibitors
- Peptidases and inhibitors > Serine peptidases > Family S33

Genes in model organisms:
- Saccharomyces cerevisiae (budding yeast): LPX1

Cross-references:
- COG: COG0596
- GO: 0004806

References:
- Ploier B et al. Screening for hydrolytic enzymes reveals Ayr1p as a novel triacylglycerol lipase in Saccharomyces cerevisiae. J Biol Chem 288:36061-72 (2013) PMID:24187129
- Thoms S et al. Lpx1p is a peroxisomal lipase required for normal peroxisome morphology. FEBS J 275:504-14 (2008) PMID:18199283
